Maritinamine
KEGG compound C21639

Properties
- Formula: C16H21NO3
- Exact mass: 275.1521
- Mol weight: 275.34

Reactions
- (4aS,10bR)-Noroxomaritidine <=> Maritinamine (R11758)

Pathways
- Isoquinoline alkaloid biosynthesis (map00950)

Cross-references
- PubChem: 340650299
